(3R)-3-isocyanylbutanoate (cpd46599) in ModelSEED biochemistry

formula C5H6NO2, charge -1, mass 112.108; SMILES [C-]#[N+][C@H](C)CC(=O)[O-]; InChIKey IRAFDPURHLLFIK-SCSAIBSYSA-M

Synonyms: (R)-3-isocyano butanoate; (R-3-isocyanylbutanoic acid

MetaCyc CPD-24900

Formed in:
- O2 + 2-Oxoglutarate + (R)-3-{[carboxy(hydroxy)methyl]amino}butanoate => 2 H2O + 2 CO2 + Succinate + (3R)-3-isocyanylbutanoate (rxn57945)
- 2 O2 + 2 2-Oxoglutarate + (R)-3-[(carboxylmethyl)amino]butanoate => 2 H2O + 3 CO2 + 2 Succinate + (3R)-3-isocyanylbutanoate (rxn58448)
Consumed in:
- ATP + ACP + (3R)-3-isocyanylbutanoate <=> PPi + AMP (rxn58283)
- ATP + H+ + (3R)-3-isocyanylbutanoate <=> PPi + ((R)-3-isocyanylbutanoyl)adenylate (rxn60314)